MNXR187352: reaction in the MetaNetX namespace

Reaction: 2 D-galactose (MNXM1108176) = beta-D-Galp-(1->6)-D-Galp (MNXM43945) + H2O (WATER)
Mass and charge balanced.
Compounds:
- D-galactose (MNXM1108176; chebi:4139), C6H12O6, charge 0, SMILES OC[C@H]1OC(O)[C@H](O)[C@@H](O)[C@H]1O
- beta-D-Galp-(1->6)-D-Galp (MNXM43945; chebi:62103), C12H22O11, charge 0, SMILES OC[C@H]1O[C@@H](OC[C@H]2OC(O)[C@H](O)[C@@H](O)[C@H]2O)[C@H](O)[C@@H](O)[C@H]1O
- H2O (WATER; mnx:WATER), H2O, charge 0, SMILES [H]O[H]
EC numbers: 3.2.1.M17

The same reaction in each source database:
- MetaCyc RXN-19768: beta-D-galactopyranosyl-(1->6)-D-galactopyranose + H2O => 2 D-galactopyranose
- ModelSEED rxn47251: H2O + (1,6)-beta-galactobiose = 2 Galactose
